Equation: agmatine + ATP = N(4)-phosphoagmatine + ADP + 2 H(+)
Left side:
- agmatine [agmatinium(2+)]: CHEBI:58145; formula C5H16N4, charge 2; SMILES NC(=[NH2+])NCCCC[NH3+]
- ATP [ATP(4−)]: CHEBI:30616; formula C10H12N5O13P3, charge -4; SMILES Nc1ncnc2c1ncn2[C@@H]1O[C@H](COP(=O)([O-])OP(=O)([O-])OP(=O)([O-])[O-])[C@@H](O)[C@H]1O
Right side:
- N(4)-phosphoagmatine [N4-phosphonatoagmatine(1−)]: CHEBI:58119; formula C5H14N4O3P, charge -1; SMILES NC(=[NH2+])NCCCCNP(=O)([O-])[O-]
- ADP [ADP(3−)]: CHEBI:456216; formula C10H12N5O10P2, charge -3; SMILES Nc1ncnc2c1ncn2[C@@H]1O[C@H](COP(=O)([O-])OP(=O)([O-])[O-])[C@@H](O)[C@H]1O
- 2 x H(+) [hydron]: CHEBI:15378; formula H, charge 1; SMILES [H+]
Reaction SMILES (left to right): NC(=[NH2+])NCCCC[NH3+].NC1=NC=NC2=C1N=CN2[C@@H]1O[C@H](COP(=O)([O-])OP(=O)([O-])OP(=O)([O-])[O-])[C@@H](O)[C@H]1O>>NC(=[NH2+])NCCCCNP(=O)([O-])[O-].NC1=NC=NC2=C1N=CN2[C@@H]1O[C@H](COP(=O)([O-])OP(=O)([O-])[O-])[C@@H](O)[C@H]1O.[H+].[H+]
Status: approved, chemically balanced.

Enzyme classification: EC 2.7.3.10, agmatine kinase
Gene Ontology function: GO:0047633 agmatine kinase activity
Cross-references: MetaCyc AGMATINE-KINASE-RXN; KEGG R01417
Comment: Published in: Piccinni, E. and Coppellotti, O. Phosphagens in protozoa. II. Presence of phosphagen kinase in Ochramonas danica. Comp. Biochem. Physiol. 62B (1979) 287–289.
Rhea entry RHEA:15953.
